MNXR133528: exo-(1->4)-alpha-D-glucan lyase

Reaction: 1,5-anhydro-D-fructose (MNXM1060) + 2,4,6-trichlorophenol (MNXM4958) = 2,4,6-Trichlorophenyl-alpha-D-glucopyranoside (MNXM165603)
Not balanced or not checked.
Compounds:
- 1,5-anhydro-D-fructose (MNXM1060; chebi:16715), C6H10O5, charge 0, SMILES O=C1CO[C@H](CO)[C@@H](O)[C@@H]1O
- 2,4,6-trichlorophenol (MNXM4958; chebi:140426), C6H2Cl3O, charge -1, SMILES [O-]C1=C(Cl)C=C(Cl)C=C1Cl
- 2,4,6-Trichlorophenyl-alpha-D-glucopyranoside (MNXM165603; sabiorkM:22990)
EC numbers: 4.2.2.13 (exo-(1->4)-alpha-D-glucan lyase)

The same reaction in each source database:
- SABIO-RK 7888: 2,4,6-Trichlorophenyl-alpha-D-glucopyranoside = 1,5-Anhydro-D-fructose + 2,4,6-Trichlorophenol
